# C1c-C1c:*-*:C5a+C8y+N1a-C6a+C8y+N1a; C5a-C6a:N1b+*-*+O6a:C1c+O5a-C1c+O6a
KEGG reaction class RC03296 (atom-type changes at the reaction centre, the different atoms and the matched atoms)

[Substrate-product pairs]
- L-4-Hydroxyphenylglycine / Nocardicin G

[Reactions]
- 5 ATP + 3 L-4-Hydroxyphenylglycine + L-Arginine + L-Serine + H2O <=> 5 AMP + 5 Diphosphate + Nocardicin G + L-4-Hydroxyphenylglycyl-L-arginine (R10880)
